SBML model, repository egonw/lipidmaps-wp-curation: WP4723

Publication: PMID 20923771

This pathway is inspired by the Lipidmaps>Omega-3 and omega-6 fatty acids) [https://lipidmaps.org/pathway/pathways_maps]. Omega-3 and omega-6 FAs (Fatty acids) are important fats obtained from diet, and are both polyunsaturated (indicating many double bonds in the lipid tail).The position of the double bond is given in the name of the lipid, for example 22:2(13Z,16Z) means a tail length of 22 carbons, with 2 double bond. One double bond is at the 13 Carbon, the second on the 16th.This number is counted from the tail end of the lipid chain (indicating that the example lipid is a 22 - 16 = omega-6 FA). This pathway was inferred from Mus musculus pathway [WP4350_106336.gpml] with a 94.0% conversion rate. New PW, homology converted
[Label:c6613] Label cannot be part of reaction. Tranforming to Unknown [Label:b46e4] Label cannot be part of reaction. Tranforming to Unknown [Complex:fee66] Empty element is invalid [Complex:b61ef] Empty element is invalid [Complex:c17fd] Empty element is invalid [Complex:a735b] Empty element is invalid [Complex:e20f3] Empty element is invalid [Complex:bdb5d] Empty element is invalid


Species
- 24:5(6Z,9Z,12Z,15Z,18Z): symbol species_0; initial 0
- FADS2: symbol species_1; initial 0; Ensembl ENSG00000134824. Homology Mapping from Mus musculus to Homo sapiens: Original ID = L:56473
- CoA(20:5): symbol species_2; initial 0
- 22:4(7Z,10Z,13Z,16Z): symbol species_3; initial 0
- 20:2(11Z,14Z): symbol species_4; initial 0. aka 11,14-eicosadienoic acid
- aeffb: symbol species_5; initial 0
- ACOT1: symbol species_6; initial 0; UniProt Q86TX2 ACOT1. No homologues found for original id L:26897
- ACOX1: symbol species_7; initial 0; Ensembl ENSG00000161533. Homology Mapping from Mus musculus to Homo sapiens: Original ID = L:11430
- Linoleic acid: symbol species_8; initial 0
- 22:5(4Z,7Z,10Z,13Z,16Z): symbol species_9; initial 0
- PLA2G4B: symbol species_10; initial 0; Ensembl ENSG00000243708. Homology Mapping from Mus musculus to Homo sapiens: Original ID = L:211429
- PLA2G5: symbol species_11; initial 0; Ensembl ENSG00000127472. Homology Mapping from Mus musculus to Homo sapiens: Original ID = L:18784
- PLA2G5: symbol species_12; initial 0; Ensembl ENSG00000127472. Homology Mapping from Mus musculus to Homo sapiens: Original ID = L:18784
- CoA(24:6): symbol species_13; initial 0
- CoA(22:5(7Z,10Z,13Z,16Z,19Z)): symbol species_14; initial 0
- ACOX3: symbol species_15; initial 0; Ensembl ENSG00000087008. Homology Mapping from Mus musculus to Homo sapiens: Original ID = L:80911
- DHA: symbol species_16; initial 0
- CoA(22:4): symbol species_17; initial 0
- 20:5(5Z,8Z,11Z,14Z,17Z): symbol species_18; initial 0
- ELOVL2: symbol species_19; initial 0; Ensembl ENSG00000197977. Homology Mapping from Mus musculus to Homo sapiens: Original ID = L:54326
- CoA(24:5(6Z,9Z,12Z,15Z,18Z)): symbol species_20; initial 0
- ACSL1: symbol species_21; initial 0; Ensembl ENSG00000151726. Homology Mapping from Mus musculus to Homo sapiens: Original ID = L:14081
- CoA(18:2(9Z,12Z)): symbol species_22; initial 0
- CoA(22:2(13Z,16Z)): symbol species_23; initial 0
- CoA(18:3(9Z,12Z,15Z)): symbol species_24; initial 0
- fbe09: symbol species_25; initial 0
- ACSL3: symbol species_26; initial 0; Ensembl ENSG00000123983. Homology Mapping from Mus musculus to Homo sapiens: Original ID = L:74205
- 24:4(9Z,12Z,15Z,18Z): symbol species_27; initial 0
- 20:4(8Z,11Z,14Z,17Z): symbol species_28; initial 0
- ACOT2: symbol species_29; initial 0; Ensembl ENSG00000119673. Homology Mapping from Mus musculus to Homo sapiens: Original ID = L:171210
- ee864: symbol species_30; initial 0
- ACSL1: symbol species_31; initial 0; Ensembl ENSG00000151726. Homology Mapping from Mus musculus to Homo sapiens: Original ID = L:14081
- ACSL4: symbol species_32; initial 0; Ensembl ENSG00000068366. Homology Mapping from Mus musculus to Homo sapiens: Original ID = L:50790
- ELOVL5: symbol species_33; initial 0; Ensembl ENSG00000012660. Homology Mapping from Mus musculus to Homo sapiens: Original ID = L:68801
- ELOVL5: symbol species_34; initial 0; Ensembl ENSG00000012660. Homology Mapping from Mus musculus to Homo sapiens: Original ID = L:68801
- f1b1d: symbol species_35; initial 0
- CoA(24:5(9Z,12Z,15Z,18Z,21Z)): symbol species_36; initial 0
- a1678: symbol species_37; initial 0
- ACSL3: symbol species_38; initial 0; Ensembl ENSG00000123983. Homology Mapping from Mus musculus to Homo sapiens: Original ID = L:74205
- Arachidonic acid: symbol species_39; initial 0
- CoA(20:3(8Z,11Z,14Z)): symbol species_40; initial 0
- PLA2G4B: symbol species_41; initial 0; Ensembl ENSG00000243708. Homology Mapping from Mus musculus to Homo sapiens: Original ID = L:211429
- ACOX3: symbol species_42; initial 0; Ensembl ENSG00000087008. Homology Mapping from Mus musculus to Homo sapiens: Original ID = L:80911
- ff01a: symbol species_43; initial 0
- CoA(22:6): symbol species_44; initial 0
- ELOVL2: symbol species_45; initial 0; Ensembl ENSG00000197977. Homology Mapping from Mus musculus to Homo sapiens: Original ID = L:54326
- CoA(20:4(8Z,11Z,14Z,17Z)): symbol species_46; initial 0
- ACOT1: symbol species_47; initial 0; UniProt Q86TX2 ACOT1. No homologues found for original id L:26897
- FADS1: symbol species_48; initial 0; Ensembl ENSG00000149485. Homology Mapping from Mus musculus to Homo sapiens: Original ID = L:76267
- Stearidonic acid: symbol species_49; initial 0. aka 5,8,11,14,17-eicosapentaenoic acid
- PLA2G4A: symbol species_50; initial 0; Ensembl ENSG00000116711. Homology Mapping from Mus musculus to Homo sapiens: Original ID = L:18783
- bd132: symbol species_51; initial 0
- CoA(18:3(6Z,9Z,12Z)): symbol species_52; initial 0
- 20:3(11Z,14Z,17Z): symbol species_53; initial 0. AKA 11,14,17-eicosatrienoic acid
- ACOX1: symbol species_54; initial 0; Ensembl ENSG00000161533. Homology Mapping from Mus musculus to Homo sapiens: Original ID = L:11430
- ELOVL5: symbol species_55; initial 0; Ensembl ENSG00000012660. Homology Mapping from Mus musculus to Homo sapiens: Original ID = L:68801
- 22:2(13Z,16Z): symbol species_56; initial 0. aka 13,16-docodadienoic acid
- b0d9f: symbol species_57; initial 0
- ad6db: symbol species_58; initial 0
- CoA(22:5(4Z,7Z,10Z,13Z,16Z)): symbol species_59; initial 0
- CoA(24:4): symbol species_60; initial 0
- Bishomo-gamma-linolenic acid: symbol species_61; initial 0
- gamma-Linolenic acid: symbol species_62; initial 0
- ACOT2: symbol species_63; initial 0; Ensembl ENSG00000119673. Homology Mapping from Mus musculus to Homo sapiens: Original ID = L:171210
- CoA(20:2(11Z,14Z)): symbol species_64; initial 0
- PLA2G6: symbol species_65; initial 0; Ensembl ENSG00000184381. Homology Mapping from Mus musculus to Homo sapiens: Original ID = L:53357
- ffebe: symbol species_66; initial 0
- alpha-Linolenic acid: symbol species_67; initial 0
- 22:5(7Z,10Z,13Z,16Z,19Z): symbol species_68; initial 0
- ELOVL2: symbol species_69; initial 0; Ensembl ENSG00000197977. Homology Mapping from Mus musculus to Homo sapiens: Original ID = L:54326
- c4677: symbol species_70; initial 0
- CoA(20:3(11Z,14Z,17Z)): symbol species_71; initial 0
- 24:6(6Z,9Z,12Z,15Z,18Z,21Z): symbol species_72; initial 0
- From the diet: symbol species_73; initial 0
- 24:5(9Z,12Z,15Z,18Z,21Z): symbol species_74; initial 0
- PLA2G6: symbol species_75; initial 0; Ensembl ENSG00000184381. Homology Mapping from Mus musculus to Homo sapiens: Original ID = L:53357
- Glycerophospholipids: symbol species_76; initial 0; CHEBI:37739
- ACSL4: symbol species_77; initial 0; Ensembl ENSG00000068366. Homology Mapping from Mus musculus to Homo sapiens: Original ID = L:50790
- CoA(18:4(6Z,9Z,12Z,15Z)): symbol species_78; initial 0
- Arachidonoyl-CoA: symbol species_79; initial 0. aka CoA(20:4)
- PLA2G4A: symbol species_80; initial 0; Ensembl ENSG00000116711. Homology Mapping from Mus musculus to Homo sapiens: Original ID = L:18783

Reactions
1. be6a7 (biochemical reaction): CoA(22:6) => DHA
2. d3ba6 (biochemical reaction): CoA(22:5(4Z,7Z,10Z,13Z,16Z)) => 22:5(4Z,7Z,10Z,13Z,16Z)
3. c4216 (biochemical reaction): CoA(24:4) => CoA(24:5(6Z,9Z,12Z,15Z,18Z))
   catalyst: FADS2
4. a902e (biochemical reaction): CoA(20:3(8Z,11Z,14Z)) => Arachidonoyl-CoA
   catalyst: FADS1
5. ee1da (catalysis): CoA(18:3(9Z,12Z,15Z)) => CoA(20:3(11Z,14Z,17Z))
   Multistep process (as indicated in original LipidMaps PW)
6. f15fa (biochemical reaction): CoA(20:3(8Z,11Z,14Z)) => Bishomo-gamma-linolenic acid
7. dd00e (catalysis): CoA(22:4) => CoA(22:5(4Z,7Z,10Z,13Z,16Z))
   Multistep process (as indicated in original LipidMaps PW)
8. d1ebd (biochemical reaction): CoA(22:2(13Z,16Z)) => 22:2(13Z,16Z)
9. ff275 (biochemical reaction): CoA(20:3(11Z,14Z,17Z)) => 20:3(11Z,14Z,17Z)
10. ca794 (biochemical reaction): CoA(20:4(8Z,11Z,14Z,17Z)) => 20:4(8Z,11Z,14Z,17Z)
11. aa21a (biochemical reaction): CoA(24:6) => CoA(22:6)
   catalyst: ff01a
12. fb252 (biochemical reaction): CoA(24:5(9Z,12Z,15Z,18Z,21Z)) => 24:5(9Z,12Z,15Z,18Z,21Z)
13. e5543 (biochemical reaction): Glycerophospholipids => alpha-Linolenic acid
   catalyst: c4677
14. e2b6c (biochemical reaction): Linoleic acid => CoA(18:2(9Z,12Z))
   catalyst: fbe09
15. e1435 (catalysis): From the diet => alpha-Linolenic acid
16. e03f1 (biochemical reaction): CoA(18:2(9Z,12Z)) => CoA(18:3(6Z,9Z,12Z))
   catalyst: FADS2
17. e30bb (biochemical reaction): CoA(18:2(9Z,12Z)) => CoA(20:2(11Z,14Z))
   catalyst: ffebe
18. c44a3 (biochemical reaction): CoA(20:2(11Z,14Z)) => 20:2(11Z,14Z)
19. c85b3 (biochemical reaction): CoA(20:4(8Z,11Z,14Z,17Z)) => CoA(20:5)
   catalyst: FADS1
20. c7161 (biochemical reaction): CoA(22:5(7Z,10Z,13Z,16Z,19Z)) => CoA(24:5(9Z,12Z,15Z,18Z,21Z))
   catalyst: bd132
21. bc2ad (biochemical reaction): Glycerophospholipids => Linoleic acid
   catalyst: a1678
22. d2cf3 (catalysis): From the diet => Linoleic acid
23. c3937 (biochemical reaction): CoA(24:5(6Z,9Z,12Z,15Z,18Z)) => 24:5(6Z,9Z,12Z,15Z,18Z)
24. f77de (biochemical reaction): CoA(24:5(9Z,12Z,15Z,18Z,21Z)) => CoA(24:6)
   catalyst: FADS2
25. f36f2 (biochemical reaction): CoA(22:4) => 22:4(7Z,10Z,13Z,16Z)
26. a9621 (biochemical reaction): Arachidonoyl-CoA => CoA(22:4)
   catalyst: ffebe
27. f6d41 (biochemical reaction): CoA(20:5) => CoA(22:5(7Z,10Z,13Z,16Z,19Z))
   catalyst: bd132
28. e4ae8 (biochemical reaction): CoA(24:5(6Z,9Z,12Z,15Z,18Z)) => CoA(22:5(4Z,7Z,10Z,13Z,16Z))
   catalyst: aeffb
29. c2fd9 (biochemical reaction): CoA(18:3(6Z,9Z,12Z)) => CoA(20:3(8Z,11Z,14Z))
   catalyst: ffebe
30. a8890 (biochemical reaction): CoA(22:5(7Z,10Z,13Z,16Z,19Z)) => 22:5(7Z,10Z,13Z,16Z,19Z)
31. c8907 (biochemical reaction): CoA(18:4(6Z,9Z,12Z,15Z)) => Stearidonic acid
32. dd787 (biochemical reaction): CoA(24:4) => 24:4(9Z,12Z,15Z,18Z)
33. e65e5 (biochemical reaction): alpha-Linolenic acid => CoA(18:3(9Z,12Z,15Z))
   catalyst: ad6db
34. aff94 (catalysis): CoA(22:5(7Z,10Z,13Z,16Z,19Z)) => CoA(22:6)
   Multistep process (as indicated in original LipidMaps PW)
35. d2185 (biochemical reaction): Glycerophospholipids => Arachidonic acid
   catalyst: a1678
36. b0080 (biochemical reaction): Arachidonoyl-CoA <=> Arachidonic acid
37. c8456 (biochemical reaction): CoA(20:3(11Z,14Z,17Z)) => CoA(20:4(8Z,11Z,14Z,17Z))
   catalyst: FADS2
38. c470e (biochemical reaction): CoA(24:6) => 24:6(6Z,9Z,12Z,15Z,18Z,21Z)
39. a47d9 (biochemical reaction): CoA(22:4) => CoA(24:4)
   catalyst: ffebe
40. e3537 (biochemical reaction): CoA(18:4(6Z,9Z,12Z,15Z)) => CoA(20:4(8Z,11Z,14Z,17Z))
   catalyst: f1b1d
41. a51f3 (biochemical reaction): CoA(20:2(11Z,14Z)) => CoA(22:2(13Z,16Z))
   catalyst: ffebe
42. c5138 (biochemical reaction): CoA(18:3(9Z,12Z,15Z)) => CoA(18:4(6Z,9Z,12Z,15Z))
   catalyst: FADS2
43. c39ac (biochemical reaction): CoA(18:3(6Z,9Z,12Z)) => gamma-Linolenic acid
   catalyst: b0d9f
44. cdbd3 (biochemical reaction): CoA(20:5) => 20:5(5Z,8Z,11Z,14Z,17Z)
   catalyst: ee864